RHEA:32039: diadenosine hexaphosphate hydrolase (ATP-forming)

Enzyme classification: EC 3.6.1.61, diadenosine hexaphosphate hydrolase (ATP-forming)
Equation: P(1),P(4)-bis(5'-adenosyl) tetraphosphate + H2O = AMP + ATP + 2 H(+)
Left side:
- P(1),P(4)-bis(5'-adenosyl) tetraphosphate [P1,P4-bis(5'-adenosyl) tetraphosphate(4−)]: CHEBI:58141; formula C20H24N10O19P4, charge -4; SMILES Nc1ncnc2c1ncn2[C@@H]1O[C@H](COP(=O)([O-])OP(=O)([O-])OP(=O)([O-])OP(=O)([O-])OC[C@H]2O[C@@H](n3cnc4c(N)ncnc43)[C@H](O)[C@@H]2O)[C@@H](O)[C@H]1O
- H2O [water]: CHEBI:15377; formula H2O, charge 0; SMILES O
Right side:
- AMP [adenosine 5'-monophosphate(2−)]: CHEBI:456215; formula C10H12N5O7P, charge -2; SMILES Nc1ncnc2c1ncn2[C@@H]1O[C@H](COP(=O)([O-])[O-])[C@@H](O)[C@H]1O
- ATP [ATP(4−)]: CHEBI:30616; formula C10H12N5O13P3, charge -4; SMILES Nc1ncnc2c1ncn2[C@@H]1O[C@H](COP(=O)([O-])OP(=O)([O-])OP(=O)([O-])[O-])[C@@H](O)[C@H]1O
- 2 x H(+) [hydron]: CHEBI:15378; formula H, charge 1; SMILES [H+]
Reaction SMILES (left to right): NC1=NC=NC2=C1N=CN2[C@@H]1O[C@H](COP(=O)([O-])OP(=O)([O-])OP(=O)([O-])OP(=O)([O-])OC[C@H]2O[C@@H](N3C=NC4=C3N=CN=C4N)[C@H](O)[C@@H]2O)[C@@H](O)[C@H]1O.[H]O[H]>>NC1=NC=NC2=C1N=CN2[C@@H]1O[C@H](COP(=O)([O-])[O-])[C@@H](O)[C@H]1O.NC1=NC=NC2=C1N=CN2[C@@H]1O[C@H](COP(=O)([O-])OP(=O)([O-])OP(=O)([O-])[O-])[C@@H](O)[C@H]1O.[H+].[H+]
Status: approved, chemically balanced.
Cross-references: KEGG R00184; MetaCyc RXN-12820

Enzymes curated in Swiss-Prot (16 proteins, 9 organisms):
- Deinococcus radiodurans (strain ATCC 13939 / DSM 20539 / JCM 16871 / CCUG 27074 / LMG 4051 / NBRC 15346 / NCIMB 9279 / VKM B-1422 / R1): DR_1025, Nudix hydrolase DR_1025 (Q9RVK2; experimental; PMID:23481913)
- Homo sapiens (Human): ENPP3, Ectonucleotide pyrophosphatase/phosphodiesterase family member 3 (O14638; physiological direction left-to-right; experimental; PMID:12846830); NUDT3, Diphosphoinositol polyphosphate phosphohydrolase 1 (O95989; experimental; PMID:10419486, PMID:10585413, PMID:12370170); ENPP1, Ectonucleotide pyrophosphatase/phosphodiesterase family member 1 (P22413; physiological direction left-to-right; experimental; PMID:28011303)
- Mycolicibacterium smegmatis (strain ATCC 700084 / mc(2)155) (Mycobacterium smegmatis): mutT1, 8-oxo-(d)GTP phosphatase (A0QUZ2; experimental; PMID:28705712)
- Thermus thermophilus: ndx1, Diadenosine hexaphosphate hydrolase (Q75UV1; experimental; PMID:15024014)
- Bos taurus (Bovine): NUDT3, Diphosphoinositol polyphosphate phosphohydrolase 1 (A2VE79; by similarity); ENPP3, Ectonucleotide pyrophosphatase/phosphodiesterase family member 3 (P15396; physiological direction left-to-right; by similarity)
- Caenorhabditis elegans: ndx-4, Bis(5'-nucleosyl)-tetraphosphatase [asymmetrical] (Q9U2M7)
- Mus musculus (Mouse): Enpp1, Ectonucleotide pyrophosphatase/phosphodiesterase family member 1 (P06802; physiological direction left-to-right; by similarity); Enpp3, Ectonucleotide pyrophosphatase/phosphodiesterase family member 3 (Q6DYE8; physiological direction left-to-right; by similarity); Nudt3, Diphosphoinositol polyphosphate phosphohydrolase 1 (Q9JI46; by similarity)
- Pongo abelii (Sumatran orangutan) (Pongo pygmaeus abelii): ENPP3, Ectonucleotide pyrophosphatase/phosphodiesterase family member 3 (Q5R5M5; physiological direction left-to-right; by similarity)
- Rattus norvegicus (Rat): Enpp3, Ectonucleotide pyrophosphatase/phosphodiesterase family member 3 (P97675; physiological direction left-to-right; by similarity); Nudt3, Diphosphoinositol polyphosphate phosphohydrolase 1 (Q566C7; by similarity); Enpp1, Ectonucleotide pyrophosphatase/phosphodiesterase family member 1 (Q924C3; physiological direction left-to-right; by similarity)

Literature: PMID:15024014
